Reaction: a 6-O-(beta-D-xylopyranosyl)-beta-D-glucopyranose + (2E)-geraniol = geranyl beta-primeveroside + H2O
Mass and charge balanced.
Compounds:
- a 6-O-(beta-D-xylopyranosyl)-beta-D-glucopyranose (MNXM735231; chebi:16405), C11H20O10, charge 0, SMILES O[C@@H]1[C@@H](O)[C@H](O)O[C@H](CO[C@@H]2OC[C@@H](O)[C@H](O)[C@H]2O)[C@H]1O
- (2E)-geraniol (MNXM740315; chebi:17447), C10H18O, charge 0, SMILES CC(C)=CCC/C(C)=C/CO
- geranyl beta-primeveroside (MNXM98398; metacycM:CPD-14731), C21H36O10, charge 0, SMILES CC(C)=CCC/C(C)=C/CO[C@@H]1O[C@H](CO[C@@H]2OC[C@@H](O)[C@H](O)[C@H]2O)[C@@H](O)[C@H](O)[C@H]1O
- H2O (WATER; mnx:WATER), H2O, charge 0, SMILES [H]O[H]

The same reaction in each source database:
- MetaCyc: geranyl beta-primeveroside + H2O => geraniol + primeverose
- ModelSEED: H2O + geranyl 6-O-beta-D-xylopyranosyl-beta-D-glucopyranoside = Geraniol + beta-Primeverose

Names: geranyl beta-primeverosidase; beta-primeverosidase
EC numbers: 3.2.1.149 (beta-primeverosidase)
Source identifiers: MetaCyc RXN-13691, ModelSEED rxn47740
MetaNetX MNXR118248
